Kinetic measurements of one enzymatic reaction
Arabidopsis thaliana: leucyl aminopeptidase (EC 3.4.11.1), LAP1 (P30184). Source: Defining the cytosolic pathway of glutathione degradation in Arabidopsis thaliana: role of the ChaC/GCG family of ?-glutamyl cyclotransferases as glutathione-degrading enzymes and AtLAP1 as the Cys-Gly peptidase (PMID 25716890).
  - forward direction; cofactor Mn2+; rate law Michaelis-Menten; recombinant; pH 8, 37 °C; concentration(Cys-Leu) 5e-05 to 0.008 M, concentration(unknown compound) 0.00067 mg/ml, kcat/Km(Cys-Leu) 2.07e+04 M^-1 s^-1, Km(Cys-Leu) 0.0011 ± 0.0002 M, kcat 22.78 ± 3.867 s^-1, concentration(Mn2+) 0.0001 M

Reaction: H2O + Cys-Leu <-> L-Leucine + L-Cysteine (SABIO-RK)